Possible Homo sapiens genes, matched automatically to the figure's text: WNT3A, TREM2, SYK, CTNNB1, CCND1

Caption: Schematic model of TREM2 in the regulation of β-catenin signaling and microglial survival. TREM2 interacts with DAP12 to activate PI3K/Akt signaling. Akt phosphorylates the serine 9 residue of GSK3β (GSK3βS9), leading to GSK3β inactivation and stabilization of β-catenin. β-catenin accumulates in the cytoplasm and then enters the nucleus, where it regulates the expression of target genes such as Cyclin D1, c-Myc, and Bcl-2.
Paper: TREM2 Promotes Microglial Survival by Activating Wnt/β-Catenin Pathway. Honghua Zheng, et al. J Neurosci. 2017 Feb 15;37(7):1772-1784. PMC5320608, F10
Pathway figure: Schematic model of TREM2 in the regulation of Beta-catenin signaling and microglial survival
